MNXR149204: 2-Hydroxy-6-oxo-7-methylocta-2,4-dienoate acylhydrolase

Reaction: (2E)-2-hydroxypenta-2,4-dienoate + 2-methylpropanoate + H(+) = 7-Methyl-2-hydroxy-6-oxoocta-2,4-dienoate + H2O
Mass and charge balanced.
Compounds:
- (2E)-2-hydroxypenta-2,4-dienoate (MNXM1107795; chebi:60886), C5H5O3, charge -1, SMILES C=C/C=C(/O)C(=O)[O-]
- 2-methylpropanoate (MNXM1137660; chebi:48944), C4H7O2, charge -1, SMILES CC(C)C(=O)[O-]
- H(+) (MNXM1; mnx:PROTON), H, charge 1, SMILES [H+]
- 7-Methyl-2-hydroxy-6-oxoocta-2,4-dienoate (MNXM1371580; seedM:cpd02761), C9H11O4, charge -1, SMILES CC(C)C(=O)CC=CC(=O)C(=O)[O-]
- H2O (WATER; mnx:WATER), H2O, charge 0, SMILES [H]O[H]
EC numbers: 3.7.1.-

The same reaction in each source database:
- ModelSEED rxn03665 (2-Hydroxy-6-oxo-7-methylocta-2,4-dienoate acylhydrolase; R05364): H2O + 2-Hydroxy-6-oxo-7-methylocta-2,4-dienoate = H+ + Oxopent-4-enoate + Isobutyrate
